Antiviral and immune regulated function of IFIT family genes
Interferon Induced IFIT Family Genes in Host Antiviral Defense. Xiang Zhou, et al. Int J Biol Sci. 2013;9(2):200-208. PMC3584916, Figure 4

Antiviral and immune regulated function of IFIT family genes. IFIT1 and IFIT2 directly bind eIF3 and suppress transcription of virus genes. IFIT1, IFIT2 and IFIT3 form a complex in cytoplasm that recognizes and kills PPP-RNA. IFIT5 may also kill PPP-RNA directly. IFIT1 disrupts the interaction of MITA, MAVS and TBK1, which then negatively regulates the cellular antiviral response. IFIT2 interacts with MITA, and induces apoptosis via the mitochondrial pathway that is induced by the innate immune response. IFIT3 bridges TBK1 to MAVS in mitochondria, which synergizes the activation of IRF3 and NF-κB to activate the immune response.

Automatic matches of the figure's words to Homo sapiens gene names (unchecked): ELF3, MAVS, IFIT3, IFIT2, IFIT1, TBK1, BAX, IRF3, IFIT5
